3-(alpha,alpha-dimethylallyl)psoralen
Mus musculus, Comparative Toxicogenomics Database, MeSH C020740

3-(alpha,alpha-dimethylallyl)psoralen results in increased expression of mRNA:
- Cyp2b10, Cyp2b9 (PMID 22790670)

3-(alpha,alpha-dimethylallyl)psoralen results in increased expression of protein:
- Cyp2a5 (PMID 22790670)
